Possible Homo sapiens genes, matched automatically to the figure's text: FOXA1, TGFB3, GREM2, SMAD4, SMAD9, SMAD5, SMAD1, SMAD6, SMAD7, NODAL, SMAD2, SMAD3, FAP, MMP9, MMP2, DNMT3B, IDH3A, CAV1, STAT3, CXCR4, CXCL12, RHO
Possible Mus musculus genes, matched automatically to the figure's text: Foxa1, Tgfb3, Caf, Grem2, Smad4, Smad9, Smad5, Smad1, Smad6, Smad7, Nodal, Smad2, Smad3, Fap, Mmp9, Mmp2, Dnmt3b, Idh3a, Stat3, Tgfbr2, Cxcr4, Cxcl12, Rho

Caption: TGF-β signaling pathway-mediated crosstalk between CAFs and cancer cells. The canonical TGF-β signaling pathways consist of TGF-β/Activin/Nodal-Smads pathway and bone morphogenetic protein/growth differentiation factor/Müllerian-inhibiting substance (BMP/GDF/MIS)-Smads pathway. Noncanonical pathways represent those that activate TGF-βR, but induce no-Smads pathway. Within tumor microenvironment (TME), a large number of TGF-β protein secreted by cancer cells mediated the transformation of NFs into CAFs supporting cancer progression by activation TGF-β signaling pathway, particularly canonical pathway. Activated CAFs can be orchestrated by TME to maintain their status and promote their proliferation and migration. In turn, these adaptations would also be contributed to the formation of tumor-promoting TME. CAF-secreted factors regulated extracellular matrix (ECM) remodeling to accelerate cancer invasion and metastasis indirectly. On the other hand, most factors derived from CAFs can directly mediate intricate regulation on the cancer cells. Most proteins, such as ECM proteins, GDF, TGF-β, IL-11, and CXCL12, could activate the pathway of cancer cells to exert biological functions, including promoting cancer growth, migration, invasion, and metastasis, through receptor–ligand binding. Genetic information would also transfer from CAFs into cancer cells by extracellular vehicles. CAF-derived exosomal miR-93 and miR-423 would be endocytosed by cancer cells and then promoted cancer chemoresistance and radioresistance. FOXA1 forkhead box protein A1, MMP2 matrix metalloproteinase 2, GP130 glycoprotein 130, CTGF connective tissue growth factor, IDH3α isocitrate dehydrogenase-3α, CAV-1 caveolin-1
Paper: Signaling pathways in cancer-associated fibroblasts and targeted therapy for cancer. Fanglong Wu, et al. Signal Transduct Target Ther. 2021;6:218. PMC8190181, F2
Pathway figure: Signaling pathways in cancer-associated fibroblasts and targeted therapy for cancer
